Curated chemical-gene interactions, Comparative Toxicogenomics Database
Organism: Caenorhabditis elegans

Effects on cell and tissue processes:
- the compound affects meiotic chromosome separation (PMID 30763314)

Compound: Ethylene Glycol (MeSH D019855)
